Ferroptosis signaling pathway
The Role of Ferroptosis in Osteoporosis and Advances in Chinese Herbal Interventions. Pan Li, et al. Biology (Basel). 2025 Apr;14(4). PMC12025301, F1

Mechanism of ferroptosis signaling pathway. As shown in the diagram, there are three ways (from left to right): 1. Iron Metabolism Pathway: Dysregulated iron homeostasis (e.g., iron overload or aberrant iron metabolism regulatory proteins) exacerbates lipid peroxidation via the Fenton reaction, which catalyzes reactive oxygen species (ROS) generation. 2. Lipid Peroxide Accumulation Pathway: Glutathione peroxidase 4 (GPX4) maintains redox balance by reducing lipid peroxides. Its inactivation leads to lethal lipid peroxide accumulation, triggering ferroptosis. 3. Cellular Oxidative Stress Pathway: System Xc- mediates cystine uptake for glutathione biosynthesis. Blockade of this transporter results in glutathione depletion, subsequent GPX4 inactivation, and uncontrolled lipid peroxidation, ultimately inducing ferroptosis

Text mining of the figure suggests these Homo sapiens genes: CP, FTL, NCOA4, ACSL4, STEAP3, LPCAT3, GSS, ALOX15, GPX4
